Transport; Inner Membrane in Escherichia coli KO11FL
Subsystem of iEKO11_1354, a genome-scale metabolic model of Escherichia coli KO11FL. It holds 6 reactions.

- Butyrate (n-C4:0) [periplasm] + H+ [periplasm] <-> Butyrate (n-C4:0) [cytosol] + H+ [cytosol]. Butyrate transport via proton symport, reversible (periplasm), no gene assigned.
- H+ [periplasm] + Xanthosine [periplasm] <-> H+ [cytosol] + Xanthosine [cytosol]. Xanthosine transport via proton symport (periplasm), no gene assigned.
- H+ [periplasm] + Uridine [periplasm] <-> H+ [cytosol] + Uridine [cytosol]. Uridine transport in via proton symport (periplasm), no gene assigned.
- H+ [periplasm] + S-Methyl-L-methionine [periplasm] -> H+ [cytosol] + S-Methyl-L-methionine [cytosol]. S-methylmethionine permease (periplasm), no gene assigned.
- Acetoacetate [periplasm] + H+ [periplasm] <-> Acetoacetate [cytosol] + H+ [cytosol]. Acetoacetate transport via proton symport  (periplasm), no gene assigned.
- Cytidine [periplasm] + H+ [periplasm] <-> Cytidine [cytosol] + H+ [cytosol]. Cytidine transport in via proton symport (periplasm), no gene assigned.